Pathway figure: Proposed biosynthetic pathway of mycosporine-like amino acids
Paper: Mycosporine-Like Amino Acids (MAAs): Biology, Chemistry and Identification Features. Vanessa Geraldes, et al. Pharmaceuticals (Basel). 2021 Jan;14(1):63. PMC7828830, F2

Caption: Proposed biosynthetic pathway of mycosporine-like amino acids. DAHP: 3-deoxy-D-arabino-heptulosonate phosphate, DHQS: 3-dehydroquinate synthase, 3-DHQ: 3-dehydroquinate, SH-7P: sedoheptulose-7-phosphate, EVS: cyclase-2-epi-5-epi-valiolone synthase, OMT: O-methyltransferase, 4DG: 4-deoxygadusol, ATP: adenosine triphosphate, NRPS: nonribosomal peptide synthase, D-ala-D-ala-ligase: D-alanyl-D-alanine ligase.
